LCK
Mus musculus, iPTMnet

Note: the organism is that of the substrates

Substrates (phosphorylation sites) (3):
- Ptk2b (PTK2 protein tyrosine kinase 2 beta): Y580 (UniProt); PMID 11420674
- Ceacam1 (CEA cell adhesion molecule 1): Y488 (UniProt); Y515 (UniProt); PMID 21081647
- Lime1 (Lck interacting transmembrane adaptor 1): Y242 (UniProt); Y261 (UniProt); PMID 14610044
